CTP biosynthesis via de novo pathway in Staphylococcus aureus (strain COL)

Class: Pyrimidine metabolism

Sub-pathway: UDP from UMP (UMPK route)
Step 1 of 1: Uridylate kinase, gene pyrH (SACOL1277), UniProt Q5HGH3, EC 2.7.4.22
  UMP + ATP = UDP + ADP [RHEA:24400]
  Regulation: Allosterically activated by GTP. Inhibited by UTP.
  Location: Cytoplasm
  Evidence for the pathway: by sequence model

Sub-pathway: CTP from UDP
Step 2 of 2: CTP synthase, gene pyrG (SACOL2119), UniProt Q5HE73, EC 6.3.4.2
  UTP + L-glutamine + ATP + H2O = CTP + L-glutamate + ADP + phosphate + 2 H(+) [RHEA:26426]
  L-glutamine + H2O = L-glutamate + NH4(+) [RHEA:15889]
  UTP + NH4(+) + ATP = CTP + ADP + phosphate + 2 H(+) [RHEA:16597]
  Regulation: Allosterically activated by GTP, when glutamine is the substrate; GTP has no effect on the reaction when ammonia is the substrate. The allosteric effector GTP functions by stabilizing the protein conformation that binds the tetrahedral intermediate(s) formed during glutamine hydrolysis. Inhibited by the product CTP, via allosteric rather than competitive inhibition.
  Function: Catalyzes the ATP-dependent amination of UTP to CTP with either L-glutamine or ammonia as the source of nitrogen. Regulates intracellular CTP levels through interactions with the four ribonucleotide triphosphates.
  Evidence for the pathway: by sequence model
